Reaction: an oxidized adrenodoxin + aldosterone + 2 H2O = 18-hydroxycorticosterone + O2 + a reduced  adrenodoxin
Not balanced or not checked.
Compounds:
- an oxidized adrenodoxin (MNXM1195; metacycM:Oxidized-adrenal-ferredoxins), Fe2S2*8, charge 2, SMILES [*][*][Fe+3]1([*][*])[S-2][Fe+3]([*][*])([*][*])[S-2]1
- aldosterone (MNXM728835; chebi:27584), C21H28O5, charge 0, SMILES C[C@]12CCC(=O)C=C1CC[C@@H]1[C@@H]2[C@@H](O)C[C@]2(C=O)[C@@H](C(=O)CO)CC[C@@H]12
- H2O (WATER; mnx:WATER), H2O, charge 0, SMILES [H]O[H]
- 18-hydroxycorticosterone (MNXM1519; chebi:16485), C21H30O5, charge 0, SMILES C[C@]12CCC(=O)C=C1CC[C@@H]1[C@@H]2[C@@H](O)C[C@]2(CO)[C@@H](C(=O)CO)CC[C@@H]12
- O2 (MNXM735438; chebi:15379), O2, charge 0, SMILES O=O
- a reduced  adrenodoxin (MNXM804; metacycM:Reduced-adrenal-ferredoxins), Fe2S2*8, charge 1, SMILES [*][*][Fe+2]1([*][*])[S-2][Fe+3]([*][*])([*][*])[S-2]1

The same reaction in each source database:
- KEGG: 18-Hydroxycorticosterone + Reduced adrenal ferredoxin + Oxygen <=> Aldosterone + Oxidized adrenal ferredoxin + 2 H2O
- ModelSEED: O2 + 18-Hydroxycorticosterone + Reduced adrenodoxin = 2 H2O + Aldosterone + Oxidized adrenodoxin

Names: R03263; steroid 11beta-monooxygenase; corticosterone 18-monooxygenase
EC numbers: 1.14.15.4 (steroid 11beta-monooxygenase); 1.14.15.5 (corticosterone 18-monooxygenase)
Source identifiers: KEGG R03263, ModelSEED rxn11980
MetaNetX MNXR108057
